5-phosphohydroxy-L-lysine phospho-lyase (gene AGXT2L2, UniProt Q8IUZ5, HMDBP08966, locus 5q35.3); also called Alanine--glyoxylate aminotransferase 2-like 2

Organism: Homo sapiens
Type: enzyme
EC: 4.2.3.134
Location: Mitochondrion (Potential)
General function: Involved in transaminase activity
Specific function: Catalyzes the pyridoxal-phosphate-dependent breakdown of 5-phosphohydroxy-L-lysine, converting it to ammonia, inorganic phosphate and 2-aminoadipate semialdehyde.
Domains: Aminotran_3 (PF00202)

Associated metabolites:
Pyridoxal 5'-phosphate; L-Alanine (PMID 17139284, 17016423); 5-phosphonooxy-L-lysine; Water; Allysine; Ammonia; Phosphate

Gene Ontology:
Biological process: metabolic process
Cellular component: mitochondrion
Function: transaminase activity; pyridoxal phosphate binding; cofactor binding; transferase activity, transferring nitrogenous groups; transferase activity; binding; catalytic activity
Molecular function: lyase activity; transaminase activity; pyridoxal phosphate binding

References:
PMID 14702039, PMID 15489334, PMID 15498874